Organism: Burkholderia multivorans (strain ATCC 17616 / 249)

Sub-pathway: CoA from (R)-pantothenate
Step 1 of 5: Type III pantothenate kinase, gene coaX (Bmul_0399), UniProt A9AEF0, EC 2.7.1.33
  (R)-pantothenate + ATP = (R)-4'-phosphopantothenate + ADP + H(+) [RHEA:16373]
  Cofactors: NH4(+), K(+)
  Location: Cytoplasm
  Evidence for the pathway: by sequence model
Step 4 of 5: Phosphopantetheine adenylyltransferase, gene coaD (Bmul_0494), UniProt A9AEW9, EC 2.7.7.3
  (R)-4'-phosphopantetheine + ATP + H(+) = 3'-dephospho-CoA + diphosphate [RHEA:19801]
  Cofactors: Mg(2+)
  Location: Cytoplasm
  Function: Reversibly transfers an adenylyl group from ATP to 4'-phosphopantetheine, yielding dephospho-CoA (dPCoA) and pyrophosphate.
  Evidence for the pathway: by sequence model

Pathway: coenzyme A biosynthesis (cofactor biosynthesis) in Burkholderia multivorans (strain ATCC 17616 / 249).
